EC 3.1.3.18: phosphoglycolate phosphatase (BRENDA) (part 1 of 2)
BRENDA pathways: degradation of aromatic, nitrogen containing compounds; degradation of pentoses; non-pathway related
KEGG pathways: Aminobenzoate degradation; Biosynthesis of secondary metabolites; Glyoxylate and dicarboxylate metabolism; Microbial metabolism in diverse environments
MetaCyc pathways: (aminomethyl)phosphonate degradation; diethylphosphate degradation; glyphosate degradation III; photorespiration I; photorespiration II; photorespiration III

Baldy, P.; Piquemal, M.; Cavalie, G. Phosphoglycolate phosphatase: immunological comparisons of the enzyme from the different photosynthetic groups of plants using maize polyclonal antiserum (1989), Plant Sci., 60, 9-20.
Organisms: Amaranthus caudatus, Glycine max, Hordeum vulgare, Megathyrsus maximus, Panicum miliaceum, Panicum milioides, Sorghum bicolor, Triticum aestivum, Zea mays
Substrates and products: 2-Phosphoglycolate + H2O -> Glycolate + phosphate [Triticum aestivum, Hordeum vulgare, Zea mays, Glycine max, Sorghum bicolor, Panicum milioides, Megathyrsus maximus, Panicum miliaceum, Amaranthus caudatus]
Source tissue: leaf [Triticum aestivum, Hordeum vulgare, Zea mays, Glycine max, Sorghum bicolor, Panicum milioides, Megathyrsus maximus, Panicum miliaceum, Amaranthus caudatus]
Temperature optimum: 30 °C (assay at) [Triticum aestivum, Hordeum vulgare, Zea mays, Glycine max, Sorghum bicolor, Panicum milioides, Megathyrsus maximus, Panicum miliaceum, Amaranthus caudatus]

Huh, D.H.; Kursell, A.V.; Husic, H.D. Kinetic properties of phosphoglycolate phosphatase from Pisum sativum and Phaseolus vulgaris (1989), Phytochemistry, 28, 719-720.
Organisms: Pisum sativum
Natural substrates and products: 2-Phosphoglycolate + H2O -> Glycolate + phosphate (first unique step of oxidative photosynthetic carbon cycle)
Substrates and products: 2-Phosphoglycolate + H2O -> Glycolate + phosphate
Metals and ions: Mg2+ (activation)
KM: 0.026 mM for Phosphoglycolate (Spinacea oleracea); 0.03 mM for Phosphoglycolate (Phaseolus vulgaris); 0.04 mM for Phosphoglycolate (Pisum sativum)

Rose, Z.B.; Grove, D.S.; Seal, S.N. Mechanism of activation by anions of phosphoglycolate phosphatases from spinach and human red blood cells (1986), J. Biol. Chem., 261, 10996-11002.
Organisms: Homo sapiens, Spinacia oleracea
Substrates and products: 2-Phosphoglycolate + H2O -> Glycolate + phosphate [Homo sapiens, Spinacia oleracea]; Ethyl-phosphate + H2O -> Ethanol + phosphate [Homo sapiens, Spinacia oleracea]; L-Phospholactate + H2O -> L-Lactate + phosphate [Homo sapiens]
Inhibitors (-): glycolate [Homo sapiens, Spinacia oleracea]
Source tissue: blood [Homo sapiens]
Temperature optimum: 30 °C (assay at) [Spinacia oleracea]

Hardy, P.; Baldy, P. Corn phosphoglycolate phosphatase: purification and properties (1986), Planta, 168, 245-252.
Organisms: Zea mays
Substrates and products: 2-Phosphoglycolate + H2O -> Glycolate + phosphate
Metals and ions: Mg2+ (activation); Mg2+ (most effective activator); divalent cation required; Zn2+ (activates less than Mg2+)
KM: 0.57 mM for Phosphoglycolate (Zea mays)
Specific activity: 99 µmol/min/mg
Localisation: chloroplast
Source tissue: leaf (bundle sheath)
Subunits: dimer (2 * 31500, SDS-PAGE, Zea mays)
Molecular weight: 31500 Da (2 * 31500, SDS-PAGE, Zea mays); 61500 Da (polyacrylamide gradient gel electrophoresis, Zea mays)
pH optimum: 6.3-8
pH range: 5.5-9 (pH 5.5: 82% of full activity, pH 9.0: 76% of full activity)

Husic, H.D.; Tolbert, N.E. Properties of phosphoglycolate phosphatase from Chlamydomonas reinhardtii and Anacystis nidulans (1985), Plant Physiol., 79, 394-399.
Organisms: Chlamydomonas reinhardtii, Chlorella vulgaris, Synechococcus elongatus PCC 7942 = FACHB-805, Trichormus variabilis
Substrates and products: 2-Phosphoglycolate + H2O -> Glycolate + phosphate [Synechococcus elongatus PCC 7942 = FACHB-805, Chlamydomonas reinhardtii, Chlorella vulgaris, Trichormus variabilis]
Metals and ions: Co2+ (Anacystis: no activation, Chlamydomonas: activation) [Synechococcus elongatus PCC 7942 = FACHB-805, Chlamydomonas reinhardtii]; Co2+ (Chlamydomonas: most effective activator) [Chlamydomonas reinhardtii]; Mg2+ (activation) [Synechococcus elongatus PCC 7942 = FACHB-805, Chlamydomonas reinhardtii]; Mn2+ (activation) [Synechococcus elongatus PCC 7942 = FACHB-805, Chlamydomonas reinhardtii]; divalent cation required [Synechococcus elongatus PCC 7942 = FACHB-805, Chlamydomonas reinhardtii]; Zn2+ (Anacystis: no activation, Chlamydomonas: activation) [Synechococcus elongatus PCC 7942 = FACHB-805, Chlamydomonas reinhardtii]
Localisation: chloroplast [Synechococcus elongatus PCC 7942 = FACHB-805, Chlamydomonas reinhardtii]
Molecular weight: 92000 Da (gel filtration, Chlamydomonas reinhardtii) [Chlamydomonas reinhardtii]
pH optimum: 6-8.5 (Chlamydomonas) [Chlamydomonas reinhardtii]; 6.3 (Anacystis) [Synechococcus elongatus PCC 7942 = FACHB-805]
pH range: 5.5-9 (Chlamydomonas: 40% of maximum activity at pH 5.0 and pH 9.0) [Chlamydomonas reinhardtii]; 6-8 (Anacystis, 6: 50% of maximum activity, 8: 20% of maximum activity) [Synechococcus elongatus PCC 7942 = FACHB-805]
Stability: Chlamydomonas enzyme stable, Anacystis enzyme labile [Synechococcus elongatus PCC 7942 = FACHB-805, Chlamydomonas reinhardtii]

Husic, H.D.; Tolbert, N.E. Anion and divalent cation activation of phosphoglycolate phosphatase from leaves (1984), Arch. Biochem. Biophys., 229, 64-72.
Organisms: Spinacia oleracea
Natural substrates and products: 2-Phosphoglycolate + H2O -> Glycolate + phosphate (first unique step of oxidative photosynthetic carbon cycle)
Substrates and products: 2-Phosphoglycolate + H2O -> Glycolate + phosphate
Metals and ions: Co2+ (activation); Mg2+ (activation); Mn2+ (activation); divalent cation required; Zn2+ (activation)
Specific activity: 75.7 µmol/min/mg
Source tissue: leaf
pH optimum: 5.6-8
pH range: 5-9.5
Temperature optimum: 30 °C (assay at)
Purification: partial

Rose, Z.B. Phosphoglycolate phosphatase from human red blood cells (1981), Arch. Biochem. Biophys., 208, 602-609.
Organisms: Homo sapiens
Substrates and products: 2-Phosphoglycolate + H2O -> Glycolate + phosphate; Ethyl-phosphate + H2O -> Ethanol + phosphate; i-Propyl-phosphate + H2O -> i-Propanol + phosphate (slowly); n-Propyl-phosphate + H2O -> n-Propanol + phosphate (weak)
Metals and ions: Mg2+ (required); ZnCl2 (slight activation up to 0.1 mM)
Inhibitors (-): EDTA; iodoacetate; Phosphoglycolate * Mg2+ complex; ZnCl2 (20% inhibition at 0.2 mM, 50% inhibition at 0.5 mM)
Ki: 0.5 mM for ZnCl2
KM: Km increases at higher pH, above 7.5; 1.5-2 mM for Phosphoglycolate (ethyl-phosphate, human)
Source tissue: erythrocyte
pH optimum: 5.5-9
pH range: 5-9.5
Temperature optimum: 37 °C (assay at)
Storage: -80°C, as an ammonium sulfate paste, few months, loss of activity; 4°C, 50 mM KCl, 2 mM MgCl2, 2.5 mg/ml bovine serum albumin, 3 weeks, 50% loss of activity
Purification: partial

Zecher, R.; Wolf, H.U. Partial purification and characterization of human erythrocyte phosphoglycollate phosphatase (1980), Biochem. J., 191, 117-124.
Organisms: Homo sapiens
Substrates and products: 2-Phosphoglycolate + H2O -> Glycolate + phosphate
Metals and ions: Co2+ (activation); Cs+ (activates); K+ (needed for optimal activation, can be replaced by Li+, Na+, Rb+, Cs+, NH4+); Li+ (activates); Mg2+ (required); Mn2+ (activation); univalent cation required for optimum activity; Na+ (activates); NH4+ (activates); Rb+ (activates)
Inhibitors (-): 5,5'-dithiobis(2-nitrobenzoate); EDTA; Iodosobenzoate
Specific activity: 5.98 µmol/min/mg
Localisation: cytoplasm
Source tissue: erythrocyte
Subunits: dimer (2 * 35000, SDS-PAGE, human)
Molecular weight: 35000 Da (2 * 35000, SDS-PAGE, human); 72000 Da (human, sedimentation coefficient)
pH optimum: 6.7
Temperature optimum: 37 °C (assay at)
Storage: -20°C, 4 weeks, no significant loss of activity
Purification: partial

Verin-Vergeau, C.; Baldy, P.; Cavalie, G. Phosphoglycolate phosphatases from French bean leaves: catalytic properties of two isoenzymes (1980), Phytochemistry, 19, 763-767.
Organisms: Phaseolus vulgaris
Protein: isoenzyme I /II
Substrates and products: 2-Phosphoglycolate + H2O -> Glycolate + phosphate
Metals and ions: divalent cation required
Inhibitors (-): 6-phospho-gluconate (isoenzyme I, french bean); alpha-alanine (isoenzyme II, french bean); formate (isoenzyme I, french bean); fructose-6-phosphate (isoenzyme I and II, french bean); glutamate (isoenzyme II, french bean); glycine (isoenzyme II, french bean); glycolate (isoenzyme I and II, french bean); glyoxylate (isoenzyme II, french bean); serine (isoenzyme I, french bean)
KM: 0.09 mM for Mg2+ (isoenzyme II); 0.1 mM for Mg2+ (isoenzyme II); 0.17 mM for Co2+ (isoemzyme I); 0.5 mM for Co2+ (isoenzyme II)
Source tissue: leaf
pH optimum: 6.7-6.9 (isoenzyme I, french bean); 6.7-7 (isoenzyme II, french bean)

Verin-Vergeau, C.; Baldy, P.; Cavalie, G. Phosphoglycolate phosphatase from haricot leaves: two isofunctional forms (1979), Phytochemistry, 18, 1279-1282.
Organisms: Phaseolus vulgaris
Substrates and products: 2-Phosphoglycolate + H2O -> Glycolate + phosphate
Source tissue: leaf
Purification: partial

Badwey, J.A. Phosphoglycolate phosphatase in human erythrocytes (1977), J. Biol. Chem., 252, 2441-2443.
Organisms: Homo sapiens
Substrates and products: 2-Phosphoglycolate + H2O -> Glycolate + phosphate
Source tissue: erythrocyte
Molecular weight: 79000 Da (human, gel filtation)
pH optimum: 6-7
pH range: 5-9

Kerr, M.W.; Gear, C.F. Phosphoglycolate phosphatase isolated from pea leaves (1974), Biochem. Soc. Trans., 2, 338-340.
Organisms: Pisum sativum
Substrates and products: 2-Phosphoglycolate + H2O -> Glycolate + phosphate
Metals and ions: Co2+ (activation); Mg2+ (activation); Mg2+ (most effective activator); Mn2+ (activation); Zn2+ (activation)
KM: 0.015 mM for Mg2+; 0.45 mM for Mg2+
Specific activity: 12.9 µmol/min/mg
Source tissue: leaf
Molecular weight: 50000 Da (SDS-PAGE, 2 main protein bands with molecular weights of 50000 and 100000, Pisum sativum); 100000 Da (SDS-PAGE, 2 main protein bands with molecular weights of 50000 and 100000)
pH optimum: 8.3

Beutler, E.; West, C. An improved assay and some properties of phosphoglycolate phosphatase (1980), Anal. Biochem., 106, 163-168.
Organisms: Rattus norvegicus
Substrates and products: 2-Phosphoglycolate + H2O -> Glycolate + phosphate

Christeller, J.T.; Tolbert, N.E. Phosphoglycolate phosphatase. Purification and properties (1978), J. Biol. Chem., 253, 1780-1785.
Organisms: Nicotiana tabacum
Substrates and products: 2-Phosphoglycolate + H2O -> Glycolate + phosphate
Inhibitors (-): diisopropylfluorophosphate; inactivated by lipase EC 3.1.1.3
Specific activity: 0.468 µmol/min/mg
Source tissue: leaf
Subunits: tetramer (4 * 20700, SDS-PAGE, identical or nearly identical, Nicotiana tabacum)
Molecular weight: 20700 Da (4 * 20700, SDS-PAGE, identical or nearly identical, Nicotiana tabacum); 80500 Da (Ferguson plot analysis, Nicotiana tabacum); 86300 Da (sedimentation velocity on sucrose density gradients, Nicotiana tabacum); 93000 Da (Ferguson plot analysis, spinach)
Stability: Citrate and isocitrate stabilize

Christeller, J.T.; Tolbert, N.E. Mechanism of phosphoglycolate phosphatase. Studies of hydrolysis and transphosphorylation, substrate analogs, and sulfhydryl inhibition (1978), J. Biol. Chem., 253, 1791-1798.
Organisms: Nicotiana tabacum
Substrates and products: 2-Chloroethyl-phosphate + H2O -> Chloroethanol + phosphate; 2-Hydroxyethyl-phosphate + H2O -> Hydroxyethanol + phosphate; 2-Phosphoglycolate + H2O -> Glycolate + phosphate; Ethyl-phosphate + H2O -> Ethanol + phosphate; Methyl-phosphate + H2O -> Methanol + phosphate
Inhibitors (-): glycolate; PO43-
KM: 0.15 mM for ethyl-phosphate; 0.21 mM for methyl-phosphate; 0.54 mM for 2-Hydroxyethyl-phosphate; 3.3 mM for 2-Chloroethyl-phosphate

Christeller, J.T.; Tolbert, N.E. Phosphoglycolate phosphatase. Effect of cation and pH on activity (1978), J. Biol. Chem., 253, 1786-1790.
Organisms: Nicotiana tabacum
Substrates and products: 2-Phosphoglycolate + H2O -> Glycolate + phosphate
Metals and ions: Co2+; Mg2+ (activation); Mn2+ (activation); divalent cation required

Richardson, K.E.; Tolbert, N.E. Phosphoglycolic acid phosphatase (1961), J. Biol. Chem., 236, 1285-1290.
Organisms: Nicotiana tabacum
Substrates and products: 2-Phosphoglycolate + H2O -> Glycolate + phosphate
Inhibitors (-): cysteine; EDTA; glutathione; p-chloromercuribenzoate
Source tissue: leaf
pH optimum: 6-6.3

Pellicer, M.T.; Nunez, M.F.; Aguilar, J.; Badia, J.; Baldoma, L. Role of 2-phosphoglycolate phosphatase of Escherichia coli in metabolism of the 2-phosphoglycolate formed in DNA repair (2003), J. Bacteriol., 185, 5815-5821.
Organisms: Agrobacterium tumefaciens, Cupriavidus necator, Haemophilus influenzae, Salmonella enterica, Shigella flexneri, Escherichia coli, Klebsiella aerogenes
Protein: gph (P32662) [Escherichia coli]; gph (Q9EYY5) [Klebsiella aerogenes]
Natural substrates and products: 2-Phosphoglycolate + H2O -> Glycolate + phosphate (the enzyme is involved in a reaction relevant for DNA repair) [Escherichia coli]
Substrates and products: 2-Phosphoglycolate + H2O -> Glycolate + phosphate [Escherichia coli]
Metals and ions: Cl- (the activity is 11fold increased, cooperative effect of Cl- and Mg2+) [Escherichia coli]; Mg2+ (cooperative effect of Cl- and Mg2+) [Escherichia coli]
Activators (+): Cl- (the activity is 11fold increased, cooperative effect of Cl- and Mg2+) [Escherichia coli]
KM: 0.21 mM for 2-Phosphoglycolate (25°C) [Escherichia coli]
kcat: 94 s-1 for 2-Phosphoglycolate (25°C) [Escherichia coli]
Molecular weight: 27390 Da (calculated from amino acid sequence) [Escherichia coli]
pH optimum: 6.9 [Escherichia coli]
Purification: the recombinant enzyme [Escherichia coli]

Mamedov, T.G.; Suzuki, K.; Miura, K.; Kucho Ki, K.; Fukuzawa, H. Characteristics and sequence of phosphoglycolate phosphatase from a eukaryotic green alga Chlamydomonas reinhardtii (2001), J. Biol. Chem., 276, 45573-45579.
Organisms: Aquifex aeolicus, Chlamydomonas reinhardtii, Cupriavidus necator, Escherichia coli, Synechocystis sp., Triticum aestivum
Protein: gph (O67359) [Aquifex aeolicus]; Pgp1 (Q948T5) (eukaryotic green alga) [Chlamydomonas reinhardtii]; cbbZC (P40852) [Cupriavidus necator]; gph (P32662) [Escherichia coli]; cbbZp (P73525) (PCC6803) [Synechocystis sp.]
Natural substrates and products: 2-Phosphoglycolate + H2O -> Glycolate + phosphate (a key enzyme of photorespiration in photosynthetic organisms) [Chlamydomonas reinhardtii]
Substrates and products: 2-Phosphoglycolate + H2O -> Glycolate + phosphate [Chlamydomonas reinhardtii]; D-fructose-1,6-bisphosphate + H2O -> D-fructose-1-phosphate + phosphate [Chlamydomonas reinhardtii]; D-ribulose-5-phosphate + H2O -> D-ribulose + phosphate [Chlamydomonas reinhardtii]; not: 3-phosphoglycerate, D-ribose-5-phosphate, phosphoenolpyruvate, O-phospho-1-serine, p-nitrophenylphosphate [Chlamydomonas reinhardtii]
Inhibitors (-): CaCl2 (the enzyme binds to Ca2+, the inhibition is recovered by addition of EGTA and MgCl2) [Chlamydomonas reinhardtii]; p-mercuribenzoic acid (the inhibition is recovered by addition of dithiothreitol) [Chlamydomonas reinhardtii]
KM: 0.14 mM for 2-Phosphoglycolate (pH 8.0) [Chlamydomonas reinhardtii]
Specific activity: 86.5 µmol/min/mg [Chlamydomonas reinhardtii]
Subunits: homodimer (2 * 32000, SDS-PAGE) [Chlamydomonas reinhardtii]
Molecular weight: 32000 Da (2 * 32000, SDS-PAGE) [Chlamydomonas reinhardtii]; 65000 Da (gelfiltration) [Chlamydomonas reinhardtii]
pH optimum: 8.9-9 [Chlamydomonas reinhardtii]
pI: 5.1 (isoelectric focusing) [Chlamydomonas reinhardtii]
Storage: -20°C, stable at least 6 months [Chlamydomonas reinhardtii]
Names used: PGPase [Chlamydomonas reinhardtii]

Kim, Y.; Yakunin, A.F.; Kuznetsova, E.; Xu, X.; Pennycooke, M.; Gu, J.; Cheung, F.; Proudfoot, M.; Arrowsmith, C.H.; Joachimiak, A.; Edwards, A.M.; Christendat, D. Structure- and function-based characterization of a new phosphoglycolate phosphatase from Thermoplasma acidophilum (2004), J. Biol. Chem., 279, 517-526.
Organisms: Homo sapiens, Spinacia oleracea, Thermoplasma acidophilum
Protein: Ta0175 (Q9HLQ2) [Thermoplasma acidophilum]
Natural substrates and products: phosphoglycolate + H2O -> glycolate + phosphate [Thermoplasma acidophilum]
Substrates and products: 2-Phosphoglycolate + H2O -> Glycolate + phosphate [Homo sapiens, Spinacia oleracea, Thermoplasma acidophilum]; diphosphate + H2O -> 2 phosphate [Thermoplasma acidophilum]; p-nitrophenyl phosphate + H2O -> p-nitrophenol + phosphate [Thermoplasma acidophilum]
Metals and ions: Cl- (activates at low concentration, below 50) [Thermoplasma acidophilum]; Co2+ [Thermoplasma acidophilum]; Co2+ (activates) [Thermoplasma acidophilum]; Co2+ (activates, KD = 0.036 +/- 0.004) [Thermoplasma acidophilum]; KCl (activates at chloride ion concentration up to 50 mM) [Thermoplasma acidophilum]; Mg2+ [Thermoplasma acidophilum]; Mg2+ (activates) [Thermoplasma acidophilum]; Mg2+ (activates, KD = 0.13 +/- 0.01) [Thermoplasma acidophilum]; Mn2+ [Thermoplasma acidophilum]; Mn2+ (activates) [Thermoplasma acidophilum]; Mn2+ (activates, KD = 0.02 +/- 0.004) [Thermoplasma acidophilum]
Activators (+): Cl- (activates at chloride ion concentration up to 50 mM) [Thermoplasma acidophilum]; KCl (below 50 mM) [Thermoplasma acidophilum]
Inhibitors (-): Ca2+ (inhibits) [Thermoplasma acidophilum]; Cl- (inhibits at high concentration, above 50 mM, competitive inhibition; total inhibition at chloride ion concentration of 600 mM) [Thermoplasma acidophilum]; KCl (total inhibition at chloride ion concentration of 600 mM) [Thermoplasma acidophilum]
Ki: 0.17 mM for Ca2+ [Thermoplasma acidophilum]; 18.04 mM for KCl [Thermoplasma acidophilum]
KM: 0.029 mM for 2-Phosphoglycolate (pH 7.5, 70°C) [Spinacia oleracea]; 0.037 mM for Phosphoglycolate [Thermoplasma acidophilum]; 0.037 mM for 2-Phosphoglycolate (pH 7.5, 70°C) [Thermoplasma acidophilum]; 0.061 mM for 2-Phosphoglycolate (pH 7.5, 70°C) [Homo sapiens]; 0.17 mM for diphosphate [Thermoplasma acidophilum]; 0.17 mM for p-nitrophenyl phosphate (pH 7.5, 70°C) [Thermoplasma acidophilum]; 3.1 mM for p-nitrophenyl phosphate [Thermoplasma acidophilum]; 3.1 mM for diphosphate (pH 7.5, 70°C) [Thermoplasma acidophilum]
kcat: 0.031-0.51 s-1 for 2-Phosphoglycolate (pH 7.5, 70°C) [Thermoplasma acidophilum]; 0.58 s-1 for p-nitrophenyl phosphate [Thermoplasma acidophilum]; 0.58 s-1 for diphosphate (pH 7.5, 70°C) [Thermoplasma acidophilum]; 4.8 s-1 for diphosphate [Thermoplasma acidophilum]; 4.8 s-1 for p-nitrophenyl phosphate (pH 7.5, 70°C) [Thermoplasma acidophilum]; 6.08 s-1 for diphosphate (pH 7.5, 70°C) [Thermoplasma acidophilum]; 8.26 s-1 for Phosphoglycolate [Thermoplasma acidophilum]; 8.26 s-1 for 2-Phosphoglycolate (pH 7.5, 70°C) [Thermoplasma acidophilum]; 19 s-1 for 2-Phosphoglycolate (pH 7.5, 70°C) [Homo sapiens]; 292 s-1 for 2-Phosphoglycolate (pH 7.5, 70°C) [Spinacia oleracea]
Specific activity: 0.94 µmol/min/mg (p-nitrophenyl phosphate) [Thermoplasma acidophilum]; 11.55 µmol/min/mg (diphosphate) [Thermoplasma acidophilum]; 19.82 µmol/min/mg (substrate phosphoglycolate) [Thermoplasma acidophilum]; 19.82 µmol/min/mg (phosphoglycolate) [Thermoplasma acidophilum]
Source tissue: blood cell (red) [Homo sapiens]
Subunits: dimer (gel filtration) [Thermoplasma acidophilum]; homodimer (gel filtration) [Thermoplasma acidophilum]
pH optimum: 7.5-8 [Thermoplasma acidophilum]
Stability: stable [Thermoplasma acidophilum]
Storage: 4°C, 5% glycerol, 0.5 M NaCl, no loss in activity after several months [Thermoplasma acidophilum]
Crystal structure: X-ray analysis [Thermoplasma acidophilum]

Garbayo, I.; Forja, E.; Salguero, A.; Cuaresma, M.; Vegaz, J.M.; Ichez, C.V. Enhancement of photorespiration in immobilized Chlamydomonas reinhardtii cells (2005), Biotechnol. Lett., 27, 265-267.
Organisms: Chlamydomonas reinhardtii, Chlamydomonas reinhardtii 21
Natural substrates and products: phosphoglycolate + H2O -> glycolate + phosphate [Chlamydomonas reinhardtii, Chlamydomonas reinhardtii 21]
Specific activity: glycolate production in freely suspended and in alginate-immobilized cells [Chlamydomonas reinhardtii]
Source tissue: cell suspension culture [Chlamydomonas reinhardtii]
Variants: immobilization of the cells in alginate increases the photorespiration rate and the enzyme activity compared to freely suspended cells, overview [Chlamydomonas reinhardtii]
Names used: Phosphoglycolate phosphatase [Chlamydomonas reinhardtii]; photorespiratory enzyme [Chlamydomonas reinhardtii]

Proudfoot, M. corresponding Author: Dr. Alexander Yakunin, C.H. Best Institute, 112 College St. Room 72, Toronto On M5G 1L6, Canada (2007), Private Communication, 10, 1-1.
Organisms: Saccharomyces cerevisiae
Protein: PHO13 (P19881)
Natural substrates and products: glycerol 1-phosphate + H2O -> glycerol + phosphate; glycerol 2-phosphate + H2O -> glycerol + phosphate; phosphoglycolate + H2O -> glycolate + phosphate
Substrates and products: p-nitrophenyl phosphate + H2O -> p-nitrophenol + phosphate
Metals and ions: Mg2+; Mn2+
Specific activity: 7.4 µmol/min/mg (substrate glycerol 1-phosphate, presence of 5 mM Mg2+); 17.7 µmol/min/mg (substrate glycerol 2-phosphate, presence of 5 mM Mg2+); 107.5 µmol/min/mg (substrate phosphoglycolate, presence of 5 mM Mg2+)
pH optimum: 7
Temperature optimum: 37 °C
Stability: stable

Schwarte, S.; Bauwe, H. Identification of the photorespiratory 2-phosphoglycolate phosphatase, PGLP1, in Arabidopsis (2007), Plant Physiol., 144, 1580-1586.
Organisms: Arabidopsis thaliana
Protein: ecotype Columbia
Substrates and products: 2-Phosphoglycolate + H2O -> Glycolate + phosphate
Localisation: chloroplast
Source tissue: leaf
Variants: G260S (40% activity compared to the wild type enzyme); T-DNA knockout of PGLP1 or PGLP2 (mutant At5g36700) results in very low leaf PGLP activity
Cloning: expressed in Escherichia coli strain LMG194
Purification: Ni-NTA agarose affinity chromatography
Names used: 2-Phosphoglycolate phosphatase; PGLP1 (respiratory enzyme); PGLP2 (non-respiratory enzyme)

Liu, H.; Zhou, H.; Zhu, D.; Bi, R. Overexpression, purification, characterization and preliminary crystallographic study of phosphoglycolate phosphatase from Shigella flexneri 2a strain 301 (2009), Acta Crystallogr. Sect. F, F65, 29-33.
Organisms: Shigella flexneri
Protein: SF3403 (Q83PX1) (2a strain 301)
Specific activity: catalytic mechanism, dimerization behaviour and influence of metal ions on enzyme activity, recombinant protein, crystallization indicates the presence of two molecules in the asymmetric unit, structure determination using the multiwavelength anomalous dispersion (MAD) method, indicates that enzyme bears an alpha-helical cap domain that differs from that of a previously reported orthologue
Subunits: monomer (1 * 27000, SDS-PAGE)
Molecular weight: 27000 Da (1 * 27000, SDS-PAGE)
Stability: zinc coordination promotes the enzyme to a stable conformation
Crystal structure: recombinant protein, selenomethionine-labelled protein, hanging-drop vapour-diffusion method at 18°C, polyethylene glycol 3500 as a precipitant and zinc acetate as an additive, data-collection and processing statistics
Cloning: expressed in Escherichia coli BL21(DE3), pET-22b expression vector
Purification: gel filtration, SDS-PAGE
Names used: SfPGPase

Park, M.; Kim, M.S.; Lee, K.M.; Hwang, S.Y.; Ahn, T.I. Characterization of a cryptic plasmid from an alpha-proteobacterial endosymbiont of Amoeba proteus (2009), Plasmid, 61, 78-87.
Organisms: alpha proteobacterium endosymbiont of Amoeba proteus
Protein: B3VBH3
Specific activity: Rickettsia-like endosymbiont in the cytoplasm of Amoeba harbours plasmid with open-reading frame for phosphoglycolate phosphatase (PGPase), enzyme homologous to that of Bacillus cereus, contribution of plasmid-encoded phosphoglycolate phosphatase to the establishment of bacterial symbiosis within the hostile environment of amoeba cytoplasm
Cloning: plasmid ligation into pBluescript SKII (pBSKII) vector, expression in Escherichia coli DH5a
Names used: PGPase

Segerer, G.; Engelmann, D.; Kaestner, A.; Troetzmueller, M.; Koefeler, H.; Stigloher, C.; Thiele, C.; Jeanclos, E.; Gohla, A. A phosphoglycolate phosphatase/AUM-dependent link between triacylglycerol turnover and epidermal growth factor signaling (2018), Biochim. Biophys. Acta, 1863, 584-594 .
Organisms: Mus musculus
Protein: Pgp (Q8CHP8) (cf. EC 3.1.3.48)
Function: physiological function (PGP depletion facilitates fatty acid flux through the intracellular triacylglycerol/fatty acid cycle, and phosphatidylinositol-4,5-bisphosphate is critical for the impact of PGP activity on EGF-induced signaling. Loss of endogenous PGP expression amplifies both EGF-induced EGF receptor autophosphorylation and Src-dependent tyrosine phosphorylation of phospholipase C-gamma1. EGF enhances the formation of circular dorsal ruffles in PGP-depleted cells via Src/PLCgamma1/protein kinase C (PKC)-dependent signaling to the cytoskeleton)
Source tissue: GC-1 spg cell
Names used: Pgp

Krocova, E.; Neradova, S.; Kupcik, R.; Janovska, S.; Bilkova, Z.; Heidingsfeld, O. PHO15 genes of Candida albicans and Candida parapsilosis encode HAD-type phosphatases dephosphorylating 2-phosphoglycolate (2019), FEMS Yeast Res., 19, foy112.
Organisms: Candida albicans, Candida parapsilosis
Substrates and products: 1,3-dihydroxyacetone phosphate + H2O -> 1,3-dihydroxyacetone + phosphate (about 20% of the activity with 2-phosphoglycolate) [Candida parapsilosis]; 2-glycerol phosphate + H2O -> glycerol + phosphate (about 17% of the activity with 2-phosphoglycolate) [Candida albicans]; 2-Phosphoglycolate + H2O -> Glycolate + phosphate [Candida albicans, Candida parapsilosis]; 4-nitrophenyl phosphate + H2O -> 4-nitrophenol + phosphate [Candida albicans, Candida parapsilosis]; glyceraldehyde-3-phosphate + H2O -> glyceraldehyde + phosphate (about 20% of the activity with 2-phosphoglycolate) [Candida albicans]; no substrates: phosphopeptides, 4-nitrophenylsulfate [Candida albicans, Candida parapsilosis]
Metals and ions: Co2+ (cations tested, in decreasing order of efficiency: Mn2+, Co2+, Mg2+, Ni2+) [Candida albicans, Candida parapsilosis]; Mg2+ (cations tested, in decreasing order of efficiency: Mn2+, Co2+, Mg2+, Ni2+) [Candida albicans, Candida parapsilosis]; Mn2+ (cations tested, in decreasing order of efficiency: Mn2+, Co2+, Mg2+, Ni2+) [Candida albicans, Candida parapsilosis]; divalent cation required, no cofactor: Cu2+ [Candida albicans, Candida parapsilosis]; Ni2+ (cations tested, in decreasing order of efficiency: Mn2+, Co2+, Mg2+, Ni2+) [Candida albicans, Candida parapsilosis]
KM: 3.26 mM for 2-Phosphoglycolate (pH 8.0, 37°C) [Candida parapsilosis]; 3.47 mM for 2-Phosphoglycolate (pH 8.3, 42°C) [Candida albicans]; 14.48 mM for 2-glycerol phosphate (pH 8.3, 42°C) [Candida albicans]
pH optimum: 8 [Candida parapsilosis]; 8.3 [Candida albicans]
Temperature optimum: 37 °C [Candida parapsilosis]; 42 °C [Candida albicans]
Stability: free phosphatase rapidly precipitates under all the conditions tested [Candida albicans, Candida parapsilosis]
Cloning: expression in Escherichia coli [Candida albicans, Candida parapsilosis]
Names used: Pho15 [Candida albicans, Candida parapsilosis]

Seifried, A.; Bergeron, A.; Boivin, B.; Gohla, A. Reversible oxidation controls the activity and oligomeric state of the mammalian phosphoglycolate phosphatase AUM (2016), Free Radic. Biol. Med., 97, 75-84 .
Organisms: Mus musculus
Protein: Pgp (Q8CHP8) (cf. EC 3.1.3.48)
Substrates and products: 2-Phosphoglycolate + H2O -> Glycolate + phosphate; 4-nitrophenyl phosphate + H2O -> 4-nitrophenol + phosphate
Activators (+): dithiothreitol; tris(2-carboxyethyl)phosphine
Inhibitors (-): H2O2 (reversible)
IC50: 0.034 mM for H2O2 (pH not specified in the publication, temperature not specified in the publication)
KM: 0.3 mM for 2-Phosphoglycolate (pH not specified in the publication, temperature not specified in the publication)
kcat: 2.13 s-1 for 2-Phosphoglycolate (pH not specified in the publication, temperature not specified in the publication)
Function: metabolism (cysteine residues Cys35, Cys104 and Cys243 in the catalytic core domain of PGP mediate the reversible inhibition of PGP activity and the associated, redox-dependent conformational changes. Cys35 oxidation weakens van-der-Waals interactions with Thr67, a conserved catalytic residue required for substrate coordination. Cys104 and Cys243 form a redox-dependent disulfide bridge between the PGP catalytic core and cap domains. Cys297 in the PGP cap domain is essential for redox-dependent PGP oligomerization, and PGP oxidation/oligomerization occurs in response to stimulation of cells with EGF)
Variants: C243S (very low stimulation by dithiothreitol); C297S (protein displays a complete lack of tetrameric species); C35S (very low stimulation by dithiothreitol)
Subunits: SEC-multi angle light scattering analysis, the mass fractions show a tetramer/dimer distribution of 13.8/ 84.5% for untreated PGP, and of 6.6/92.5% for the tris(2-carboxyethyl)phosphine-treated enzyme
Crystal structure: protein-ligand interaction analysis. The Cys26 thiol group can engage in a van-der-Waals interaction with Ser58. The reduction-induced conformational change in wild-type is likely triggered by loss of the Cys104/Cys243 disulfide bridge between the PGP core and cap domains
Names used: AUM; Pgp

Rai, S.; Lucius, S.; Kern, R.; Bauwe, H.; Kaplan, A.; Kopka, J.; Hagemann, M. The Synechocystis sp. PCC 6803 genome encodes up to four 2-phosphoglycolate phosphatases (2018), Front. Plant Sci., 9, 1718 .
Organisms: Synechocystis sp. PCC 6803
Protein: slr0458 (P74697)
Substrates and products: 2-Phosphoglycolate + H2O -> Glycolate + phosphate
Specific activity: 0.000054 µmol/min/mg (pH not specified in the publication, 37°C)
Function: physiological function (compared with the wild-type, the double mutant 1sll1349/slr0458 shows a 60% decrease in specific growth rates in low CO2-conditions)
Cloning: expression in Escherichia coli
Names used: slr0458

Nagappa, L.K.; Satha, P.; Govindaraju, T.; Balaram, H. Phosphoglycolate phosphatase is a metabolic proof-reading enzyme essential for cellular function in Plasmodium berghei (2019), J. Biol. Chem., 294, 4997-5007 .
Organisms: Plasmodium berghei
Substrates and products: 2-phospho-L-lactate + H2O -> L-lactate + phosphate; 2-Phosphoglycolate + H2O -> Glycolate + phosphate; 4-nitrophenyl phosphate + H2O -> 4-nitrophenol + phosphate; glycerol 2-phosphate + H2O -> glycerol + phosphate
Metals and ions: Mg2+ (preferred divalent cation); divalent cation required
Inhibitors (-): NaCl (1 M, shift in oligomeric state of the protein from dimer towards monomer)
KM: 2.11 mM for Glycerol 2-phosphate (pH 7.4, 37°C); 2.5-3 mM for 2-Phosphoglycolate (pH 7.4, 37°C); 4.77 mM for 2-phospho-L-lactate (pH 7.4, 37°C)
kcat: 10.18 s-1 for Glycerol 2-phosphate (pH 7.4, 37°C); 67.34 s-1 for 2-phospho-L-lactate (pH 7.4, 37°C); 75.15 s-1 for 2-Phosphoglycolate (pH 7.4, 37°C)
kcat/KM: 4.83 mM-1 s-1 for Glycerol 2-phosphate (pH 7.4, 37°C); 14.11 mM-1 s-1 for 2-phospho-L-lactate (pH 7.4, 37°C); 29.75 mM-1 s-1 for 2-Phosphoglycolate (pH 7.4, 37°C)
Function: physiological function (protein is essential for parasite survival during asexual stages)
Subunits: dimer (2 * 37000, calculated from sequence)
Molecular weight: 78000 Da (gel filtration)